Pathway figure: Psoralen and Isopsoralen from Psoralea corylifolia Suppress NSCLC by Dual Mechanisms: STAT3 Inhibition and ROS Modulation
Paper: Psoralen and Isopsoralen from Psoralea corylifolia Suppress NSCLC by Dual Mechanisms: STAT3 Inhibition and ROS Modulation. Liwei Bi, et al. Pharmaceuticals (Basel). 2026 Feb;19(2). PMC12944546, F1
Automatic matches of the figure's words to Homo sapiens gene names (unchecked): SRC, STAT3, MMP9, ZEB1
Automatic matches of the figure's words to Mus musculus gene names (unchecked): Src, Stat3, Mmp9, Hif1a, Zeb1

Caption: STAT3 signaling pathway in tumorigenesis and progression
